# SAGA complex, KAT2B variant
Organism: Mus musculus
Complex Portal accession: CPX-6803
Also called: STAGA complex; SPT3-TAF9-GCN5 Acetyltransferase complex; Spt-Ada-Gcn5-acetyltrasferase complex

A transcriptional co-activator complex that preferably acetylates histone H3 and possibly H4. Acetyl-CoA-dependent and appears to require the presence of ATP-dependent chromatin remodeling factors to enable its coactivator activity. Recruited to the promoter region by co-operatively binding to factors such as Myc (P01108) and Tp53 (P02340). Also has histone H2A and H2B deubiquitinase activity which counteracts heterochromatin silencing. Interacts with the UV-damaged DNA binding proteins Ddb1 (Q3U1J4) and Ddb2 (Q99J79), suggesting possible roles in transcription-coupled pre-mRNA splicing and DNA damage repair.

Properties: Organized into several functional submodules: a structural core including the activator binding module and consisting of TRRAP, TADA1, SUPT3H, SUPT20H, SUPT7L and the TAF subunits, a histone acetyltransferase (HAT) module consisting of ADA2B, ADA3, KAT2B and SGF29, a histone deubiquitinase (DUB) module consisting of ATXN7, ATXN7L3, ENY2 and USP22, and a splicing module consisting of SF3B3 and SF3B5. Inclusion of SF3B5 is based on orthology from Drosophila melanogaster (PMID:27185460).

Gene Ontology: positive regulation of transcription, DNA-templated (GO:0045893); zinc ion binding (GO:0008270); regulation of DNA repair (GO:0006282); transcription coactivator activity (GO:0003713); p53 binding (GO:0002039); transcription coactivator binding (GO:0001223); regulation of RNA splicing (GO:0043484); SAGA complex (GO:0000124); cysteine-type deubiquitinase activity (GO:0004843)

Components:
- Atxn7l3 (Ataxin-7-like protein 3, UniProt A2AWT3)
- Supt3 (UniProt B0QZW4)
- zinc atom (CHEBI:27363)
- Tada2b (UniProt D3Z4Z0)
- Usp22 (Ubiquitin carboxyl-terminal hydrolase 22, UniProt Q5DU02)
- Supt20 (Transcription factor SPT20 homolog, UniProt Q7TT00)
- Trrap (Transformation/transcription domain-associated protein, UniProt Q80YV3)
- Taf10 (Transcription initiation factor TFIID subunit 10, UniProt Q8K0H5)
- Tada3 (Transcriptional adapter 3, UniProt Q8R0L9)
- Taf6l (TAF6-like RNA polymerase II p300/CBP-associated factor-associated factor 65 kDa subunit 6L, UniProt Q8R2K4)
- Atxn7 (Ataxin-7, UniProt Q8R4I1)
- Taf12 (Transcription initiation factor TFIID subunit 12, UniProt Q8VE65)
- Taf9 (Transcription initiation factor TFIID subunit 9, UniProt Q8VI33)
- Taf5l (TAF5-like RNA polymerase II p300/CBP-associated factor-associated factor 65 kDa subunit 5L, UniProt Q91WQ5)
- Sf3b3 (Splicing factor 3B subunit 3, UniProt Q921M3)
- Sf3b5 (Splicing factor 3B subunit 5, UniProt Q923D4)
- Tada1 (Transcriptional adapter 1, UniProt Q99LM9)
- Supt7l (STAGA complex 65 subunit gamma, UniProt Q9CZV5)
- Sgf29 (SAGA-associated factor 29, UniProt Q9DA08)
- Kat2b (Histone acetyltransferase KAT2B, UniProt Q9JHD1)
- Eny2 (Transcription and mRNA export factor ENY2, UniProt Q9JIX0)

EC: 2.3.1.48, 3.4.19.12
Rhea reactions: RHEA:21992
Evidence: biological system reconstruction evidence based on inference from background scientific knowledge used in manual assertion (ECO:0005547)
References: PMID 25111486, PMID 27185460, PMID 28964624, PMID 32140746, PMID 32616828, PMID 33004486, PMID 34112237, PMID 19114550, PMID 18206972, PMID 15115762, PMID 11564863, PMID 18250150, PMID 18936164